hypothetical protein (PA2036)

Organism: Pseudomonas aeruginosa PAO1
Location: Cytoplasmic
General function: metabolic process
Specific function: methyltransferase activity

Gene Ontology:
Function: methyltransferase activity
Process: metabolic process